Reaction: NADH + D-galactose + H(+) = galactitol + NAD(+)
Mass and charge balanced.
Compounds:
- NADH (MNXM10; chebi:57945), C21H27N7O14P2, charge -2, SMILES NC(=O)C1=CN([C@@H]2O[C@H](COP(=O)([O-])OP(=O)([O-])OC[C@H]3O[C@@H](N4C=NC5=C4N=CN=C5N)[C@H](O)[C@@H]3O)[C@@H](O)[C@H]2O)C=CC1
- D-galactose (MNXM1108176; chebi:4139), C6H12O6, charge 0, SMILES OC[C@H]1OC(O)[C@H](O)[C@@H](O)[C@H]1O
- H(+) (MNXM1; mnx:PROTON), H, charge 1, SMILES [H+]
- galactitol (MNXM1233; chebi:16813), C6H14O6, charge 0, SMILES OC[C@@H](O)[C@H](O)[C@H](O)[C@@H](O)CO
- NAD(+) (MNXM8; chebi:57540), C21H26N7O14P2, charge -1, SMILES NC(=O)C1=CC=C[N+]([C@@H]2O[C@H](COP(=O)([O-])OP(=O)([O-])OC[C@H]3O[C@@H](N4C=NC5=C4N=CN=C5N)[C@H](O)[C@@H]3O)[C@@H](O)[C@H]2O)=C1

The same reaction in each source database:
- KEGG: D-Galactose + NADH + H+ <=> Galactitol + NAD+
- Rhea: galactitol + NAD(+) = D-galactose + NADH + H(+)
- SABIO-RK: NADH + H+ + D-Galactose = NAD+ + Galactitol
- ModelSEED: NADH + H+ + Galactose = NAD + Dulcose

Names: galactitol:NAD+ 1-oxidoreductase; R01093; L-iditol 2-dehydrogenase; aldose reductase
EC numbers: 1.1.1.14 (L-iditol 2-dehydrogenase); 1.1.1.21 (aldose reductase)
Source identifiers: KEGG R01093, Rhea 37963, SABIO-RK 1355, ModelSEED rxn11551
MetaNetX MNXR192071
